A glycan

Properties
Mass: 406.4 (PP-Dol)
Composition: (GlcNAc)2 (PP-Dol)1

Name of this glycan: (GlcNAc)2 (PP-Dol)1
KEGG glycan G10045

Cross-references
CCSD
GlyTouCan: G26983UO
JCGGDB: JCGG-STR001678
